RAB3D (Homo sapiens): relations recorded in Comparative Toxicogenomics Database
Pathway Commons computed the links between genes from records about chemicals. Many just mean that two genes share a chemical or a treatment in the cited papers.

RAB3D has its expression controlled by TGFB1 [PMID 30165855].
RAB3D has its state changed by AQP7 [PMID 11972053, 32406909]; AQP9 [PMID 11972053, 19341753, 32406909]; AS3MT [PMID 28537708, 32406909]; CTSL [PMID 23968587, 32406909]; GSTO1 [PMID 16930657, 32406909]; PNP [PMID 12928150, 19248796, 32406909]; SLCO1B1 [PMID 16479312, 32406909].
RAB3D is affected by (-)-epigallocatechin 3-gallate [PMID 31195006]; 17beta-estradiol [PMID 30165855, 31614463, 32145629]; FR900359 [PMID 37730182]; N(alpha)-methyl-L-tryptophan [PMID 31054353]; S-(1,2-dichlorovinyl)-L-cysteine [PMID 35811015]; aflatoxin B1 [PMID 30157460]; all-trans-retinoic acid [PMID 23724009, 33167477]; arsenite(3-) [PMID 32406909]; benzo[a]pyrene [PMID 27901495, 30157460]; benzo[e]pyrene [PMID 30157460]; cisplatin [PMID 27392435, 27594783]; doxorubicin [PMID 29803840]; ethanol [PMID 28986285]; ethyl methanesulfonate [PMID 23649840]; hydralazine [PMID 17183730]; ivermectin [PMID 32959892]; lipopolysaccharide [PMID 35811015]; methapyrilene [PMID 30157460]; methyl methanesulfonate [PMID 23649840]; nickel sulfate [PMID 22714537]; perfluorooctanoic acid [PMID 36326898]; ribonucleotide; sunitinib [PMID 31533062]; trichostatin A [PMID 23558232, 26272509]; valproic acid [PMID 17183730, 23179753, 28001369].
RAB3D is in a complex with G3BP1.